Folic Acid (part 25 of 43)
Mus musculus, Comparative Toxicogenomics Database, MeSH D005492

- [Methionine deficiency co-treated with Choline deficiency co-treated with Folic Acid deficiency] results in increased methylation of NCOR1 gene (PMID 20938992)
- [1,2-Dimethylhydrazine co-treated with Folic Acid] results in decreased expression of NCOR2 mRNA (PMID 22206623)
- [Methionine deficiency co-treated with Choline deficiency co-treated with Folic Acid deficiency] results in increased methylation of NDC1 gene (PMID 20938992)
- [1,2-Dimethylhydrazine co-treated with Folic Acid] results in decreased expression of NDEL1 mRNA (PMID 22206623)
- [1,2-Dimethylhydrazine co-treated with Folic Acid] results in decreased expression of NDRG1 mRNA (PMID 22206623)
- [1,2-Dimethylhydrazine co-treated with Folic Acid] results in decreased expression of NDRG2 mRNA (PMID 22206623)
- [1,2-Dimethylhydrazine co-treated with Folic Acid] results in increased expression of NDRG4 mRNA (PMID 22206623)
- [Methionine deficiency co-treated with Choline deficiency co-treated with Folic Acid deficiency] results in increased expression of NDRG4 mRNA (PMID 20938992)
- [1,2-Dimethylhydrazine co-treated with Folic Acid] results in decreased expression of NDUFA1 mRNA (PMID 22206623)
- Folic Acid inhibits the reaction [1,2-Dimethylhydrazine results in increased expression of NDUFA10 mRNA] (PMID 22206623)
- [1,2-Dimethylhydrazine co-treated with Folic Acid] results in decreased expression of NDUFA11 mRNA (PMID 22206623)
- [1,2-Dimethylhydrazine co-treated with Folic Acid] results in decreased expression of NDUFA13 mRNA (PMID 22206623)
- [1,2-Dimethylhydrazine co-treated with Folic Acid] results in decreased expression of NDUFA2 mRNA (PMID 22206623)
- [1,2-Dimethylhydrazine co-treated with Folic Acid] results in increased expression of NDUFA3 mRNA (PMID 22206623)
- [1,2-Dimethylhydrazine co-treated with Folic Acid] results in decreased expression of NDUFA5 mRNA (PMID 22206623)
- [1,2-Dimethylhydrazine co-treated with Folic Acid] results in decreased expression of NDUFA6 mRNA (PMID 22206623)
- [Methionine deficiency co-treated with Choline deficiency co-treated with Folic Acid deficiency] results in increased methylation of NDUFA6 gene (PMID 20938992)
- [1,2-Dimethylhydrazine co-treated with Folic Acid] results in decreased expression of NDUFA9 mRNA (PMID 22206623)
- [1,2-Dimethylhydrazine co-treated with Folic Acid] results in decreased expression of NDUFAB1 mRNA (PMID 22206623)
- [1,2-Dimethylhydrazine co-treated with Folic Acid] results in decreased expression of NDUFAF1 mRNA (PMID 22206623)
- [1,2-Dimethylhydrazine co-treated with Folic Acid] results in decreased expression of NDUFAF2 mRNA (PMID 22206623)
- [1,2-Dimethylhydrazine co-treated with Folic Acid] results in decreased expression of NDUFAF3 mRNA (PMID 22206623)
- [1,2-Dimethylhydrazine co-treated with Folic Acid] results in decreased expression of NDUFAF6 mRNA (PMID 22206623)
- [1,2-Dimethylhydrazine co-treated with Folic Acid] results in decreased expression of NDUFB10 mRNA (PMID 22206623)
- [1,2-Dimethylhydrazine co-treated with Folic Acid] results in decreased expression of NDUFB11 mRNA (PMID 22206623)
- [1,2-Dimethylhydrazine co-treated with Folic Acid] results in decreased expression of NDUFB2 mRNA (PMID 22206623)
- [1,2-Dimethylhydrazine co-treated with Folic Acid] results in decreased expression of NDUFB3 mRNA (PMID 22206623)
- [1,2-Dimethylhydrazine co-treated with Folic Acid] results in decreased expression of NDUFB4 mRNA (PMID 22206623)
- [1,2-Dimethylhydrazine co-treated with Folic Acid] results in decreased expression of NDUFB6 mRNA (PMID 22206623)
- [1,2-Dimethylhydrazine co-treated with Folic Acid] results in decreased expression of NDUFB7 mRNA (PMID 22206623)
- [1,2-Dimethylhydrazine co-treated with Folic Acid] results in decreased expression of NDUFB8 mRNA (PMID 22206623)
- [1,2-Dimethylhydrazine co-treated with Folic Acid] results in decreased expression of NDUFB9 mRNA (PMID 22206623)
- [1,2-Dimethylhydrazine co-treated with Folic Acid] results in decreased expression of NDUFC1 mRNA (PMID 22206623)
- [1,2-Dimethylhydrazine co-treated with Folic Acid] results in decreased expression of NDUFC2 mRNA (PMID 22206623)
- [1,2-Dimethylhydrazine co-treated with Folic Acid] results in decreased expression of NDUFS1 mRNA (PMID 22206623)
- Folic Acid inhibits the reaction [1,2-Dimethylhydrazine results in increased expression of NDUFS2 mRNA] (PMID 22206623)
- [1,2-Dimethylhydrazine co-treated with Folic Acid] results in decreased expression of NDUFS4 mRNA (PMID 22206623)
- [Methionine deficiency co-treated with Choline deficiency co-treated with Folic Acid deficiency] results in increased methylation of NDUFS4 gene (PMID 20938992)
- [1,2-Dimethylhydrazine co-treated with Folic Acid] results in decreased expression of NDUFS5 mRNA (PMID 22206623)
- [1,2-Dimethylhydrazine co-treated with Folic Acid] results in decreased expression of NDUFS8 mRNA (PMID 22206623)
- [1,2-Dimethylhydrazine co-treated with Folic Acid] results in increased expression of NDUFV3 mRNA (PMID 22206623)
- [Methionine deficiency co-treated with Choline deficiency co-treated with Folic Acid deficiency] results in decreased expression of NEB mRNA (PMID 20938992)
- [Methionine deficiency co-treated with Choline deficiency co-treated with Folic Acid deficiency] results in increased expression of NEBL mRNA (PMID 20938992)
- Folic Acid inhibits the reaction [1,2-Dimethylhydrazine results in decreased expression of NECAB2 mRNA] (PMID 22206623)
- [1,2-Dimethylhydrazine co-treated with Folic Acid] results in decreased expression of NECAP1 mRNA (PMID 22206623)
- [1,2-Dimethylhydrazine co-treated with Folic Acid] results in decreased expression of NECTIN1 mRNA (PMID 22206623)
- [1,2-Dimethylhydrazine co-treated with Folic Acid] results in decreased expression of NECTIN2 mRNA (PMID 22206623)
- [Methionine deficiency co-treated with Choline deficiency co-treated with Folic Acid deficiency] results in decreased methylation of NECTIN3 gene (PMID 20938992)
- Folic Acid inhibits the reaction [1,2-Dimethylhydrazine results in decreased expression of NEDD1 mRNA] (PMID 22206623)
- [Methionine deficiency co-treated with Choline deficiency co-treated with Folic Acid deficiency] results in increased methylation of NEDD1 gene (PMID 20938992)
- [1,2-Dimethylhydrazine co-treated with Folic Acid] results in increased expression of NEDD4 mRNA (PMID 22206623)
- [Methionine deficiency co-treated with Choline deficiency co-treated with Folic Acid deficiency] results in increased methylation of NEDD4 gene (PMID 20938992)
- [1,2-Dimethylhydrazine co-treated with Folic Acid] results in decreased expression of NEDD4L mRNA (PMID 22206623)
- [1,2-Dimethylhydrazine co-treated with Folic Acid] results in decreased expression of NEDD8 mRNA (PMID 22206623)
- [Methionine deficiency co-treated with Choline deficiency co-treated with Folic Acid deficiency] results in increased expression of NEDD9 mRNA (PMID 20938992)
- [Methionine deficiency co-treated with Choline deficiency co-treated with Folic Acid deficiency] results in decreased methylation of NEFL gene (PMID 20938992)
- Folic Acid inhibits the reaction [1,2-Dimethylhydrazine results in increased expression of NEIL1 mRNA] (PMID 22206623)
- [Methionine deficiency co-treated with Choline deficiency co-treated with Folic Acid deficiency] results in increased expression of NEIL3 mRNA (PMID 20938992)
- [Methionine deficiency co-treated with Choline deficiency co-treated with Folic Acid deficiency] results in decreased methylation of NEK4 gene (PMID 20938992)
- [Methionine deficiency co-treated with Choline deficiency co-treated with Folic Acid deficiency] results in increased expression of NEK5 mRNA (PMID 20938992)
- [1,2-Dimethylhydrazine co-treated with Folic Acid] results in decreased expression of NEK6 mRNA (PMID 22206623)
- [1,2-Dimethylhydrazine co-treated with Folic Acid] results in decreased expression of NEK7 mRNA (PMID 22206623)
- [Methionine deficiency co-treated with Choline deficiency co-treated with Folic Acid deficiency] results in decreased methylation of NEK8 gene (PMID 20938992)
- [1,2-Dimethylhydrazine co-treated with Folic Acid] results in decreased expression of NEK9 mRNA (PMID 22206623)
- [Methionine deficiency co-treated with Choline deficiency co-treated with Folic Acid deficiency] results in decreased methylation of NELFA gene (PMID 20938992)
- [1,2-Dimethylhydrazine co-treated with Folic Acid] results in decreased expression of NELFB mRNA (PMID 22206623)
- [Methionine deficiency co-treated with Choline deficiency co-treated with Folic Acid deficiency] results in increased methylation of NELFB gene (PMID 20938992)
- [1,2-Dimethylhydrazine co-treated with Folic Acid] results in decreased expression of NELFE mRNA (PMID 22206623)
- [1,2-Dimethylhydrazine co-treated with Folic Acid] results in increased expression of NEMF mRNA (PMID 22206623)
- [1,2-Dimethylhydrazine co-treated with Folic Acid] results in decreased expression of NENF mRNA (PMID 22206623)
- [1,2-Dimethylhydrazine co-treated with Folic Acid] results in decreased expression of NEO1 mRNA (PMID 22206623)
- Folic Acid inhibits the reaction [sodium arsenite results in decreased expression of NES protein] (PMID 39720976)
- [Methionine deficiency co-treated with Choline deficiency co-treated with Folic Acid deficiency] results in decreased methylation of NES gene (PMID 20938992)
- [1,2-Dimethylhydrazine co-treated with Folic Acid] results in decreased expression of NET1 mRNA (PMID 22206623)
- [Methionine deficiency co-treated with Choline deficiency co-treated with Folic Acid deficiency] results in increased expression of NETO1 mRNA (PMID 20938992)
- [1,2-Dimethylhydrazine co-treated with Folic Acid] results in increased expression of NEURL1A mRNA (PMID 22206623)
- [Methionine deficiency co-treated with Choline deficiency co-treated with Folic Acid deficiency] results in increased expression of NEURL1A mRNA (PMID 20938992)
- [1,2-Dimethylhydrazine co-treated with Folic Acid] results in decreased expression of NEURL1B mRNA (PMID 22206623)
- [1,2-Dimethylhydrazine co-treated with Folic Acid] results in decreased expression of NEURL3 mRNA (PMID 22206623)
- [1,2-Dimethylhydrazine co-treated with Folic Acid] results in decreased expression of NEURL4 mRNA (PMID 22206623)
- Folic Acid inhibits the reaction [sodium arsenite results in decreased expression of NEUROD1 protein] (PMID 39720976)
- Folic Acid inhibits the reaction [sodium arsenite results in decreased expression of NEUROG2 protein] (PMID 39720976)
- [Methionine deficiency co-treated with Choline deficiency co-treated with Folic Acid deficiency] results in increased methylation of NEUROG2 gene (PMID 20938992)
- Sorafenib promotes the reaction [Folic Acid inhibits the reaction [sodium arsenite results in decreased expression of NEUROG2 protein]] (PMID 39720976)
- [Methionine deficiency co-treated with Choline deficiency co-treated with Folic Acid deficiency] results in increased expression of NEXN mRNA (PMID 20938992)
- [1,2-Dimethylhydrazine co-treated with Folic Acid] results in increased expression of NF1 mRNA (PMID 22206623)
- [Methionine deficiency co-treated with Choline deficiency co-treated with Folic Acid deficiency] results in decreased methylation of NF1 gene (PMID 20938992)
- Folic Acid inhibits the reaction [1,2-Dimethylhydrazine results in increased expression of NF2 mRNA] (PMID 22206623)
- [Methionine deficiency co-treated with Choline deficiency co-treated with Folic Acid deficiency] results in decreased expression of NFASC mRNA (PMID 20938992)
- [Methionine deficiency co-treated with Choline deficiency co-treated with Folic Acid deficiency] results in decreased methylation of NFATC1 gene (PMID 20938992)
- [Methionine deficiency co-treated with Choline deficiency co-treated with Folic Acid deficiency] results in increased methylation of NFATC2 gene (PMID 20938992)
- [Methionine deficiency co-treated with Choline deficiency co-treated with Folic Acid deficiency] results in decreased methylation of NFATC2IP gene (PMID 20938992)
- [Methionine deficiency co-treated with Choline deficiency co-treated with Folic Acid deficiency] results in increased methylation of NFE2L1 gene (PMID 20938992)
- [1,2-Dimethylhydrazine co-treated with Folic Acid] results in decreased expression of NFE2L2 mRNA (PMID 22206623)
- Folic Acid affects the reaction [sodium arsenite results in decreased expression of and affects the localization of NFE2L2 protein modified form] (PMID 39720976)
- [Vitamin B 6 co-treated with Vitamin B 12 co-treated with Folic Acid] inhibits the reaction [[Air Pollutants results in increased abundance of Particulate Matter] which results in decreased expression of NFE2L2 protein] (PMID 37263574)
- [Methionine deficiency co-treated with Choline deficiency co-treated with Folic Acid deficiency] results in decreased expression of NFIA mRNA (PMID 20938992)
- [Methionine deficiency co-treated with Choline deficiency co-treated with Folic Acid deficiency] results in decreased methylation of NFIL3 gene (PMID 20938992)
- Folic Acid inhibits the reaction [1,2-Dimethylhydrazine results in increased expression of NFIX mRNA] (PMID 22206623)
- [Methionine deficiency co-treated with Choline deficiency co-treated with Folic Acid deficiency] results in decreased expression of NFIX mRNA (PMID 20938992)
- [Folic Acid co-treated with Sodium Bicarbonate] results in increased expression of NFKB2 mRNA (PMID 25559736)
- Folic Acid inhibits the reaction [1,2-Dimethylhydrazine results in increased expression of NFKB2 mRNA] (PMID 22206623)
- pyrrolidine dithiocarbamic acid inhibits the reaction [[Folic Acid co-treated with Sodium Bicarbonate] results in increased expression of NFKB2 mRNA] (PMID 25559736)
- Folic Acid inhibits the reaction [lipopolysaccharide, E coli O55-B5 results in increased phosphorylation of NFKBIA protein] (PMID 27738387)
- Folic Acid inhibits the reaction [sodium arsenite results in decreased phosphorylation of NFKBIA protein] (PMID 39720976)
- [1,2-Dimethylhydrazine co-treated with Folic Acid] results in decreased expression of NFKBIB mRNA (PMID 22206623)
- [Methionine deficiency co-treated with Choline deficiency co-treated with Folic Acid deficiency] results in decreased methylation of NFKBIE gene (PMID 20938992)
- [Methionine deficiency co-treated with Choline deficiency co-treated with Folic Acid deficiency] results in increased expression of NFKBIZ mRNA (PMID 20938992)
- [1,2-Dimethylhydrazine co-treated with Folic Acid] results in decreased expression of NFS1 mRNA (PMID 22206623)
- [1,2-Dimethylhydrazine co-treated with Folic Acid] results in decreased expression of NFYA mRNA (PMID 22206623)
- [Methionine deficiency co-treated with Choline deficiency co-treated with Folic Acid deficiency] results in decreased expression of NFYB mRNA (PMID 20938992)
- [Methionine deficiency co-treated with Choline deficiency co-treated with Folic Acid deficiency] results in increased methylation of NFYC gene (PMID 20938992)
- [1,2-Dimethylhydrazine co-treated with Folic Acid] results in decreased expression of NGDN mRNA (PMID 22206623)
- [Methionine deficiency co-treated with Choline deficiency co-treated with Folic Acid deficiency] results in decreased methylation of NGEF gene (PMID 20938992)
- [Methionine deficiency co-treated with Choline deficiency co-treated with Folic Acid deficiency] results in increased expression of NGF mRNA (PMID 20938992)
- Folic Acid inhibits the reaction [1,2-Dimethylhydrazine results in decreased expression of NGFR mRNA] (PMID 22206623)
- [Methionine deficiency co-treated with Choline deficiency co-treated with Folic Acid deficiency] results in increased methylation of NGFR gene (PMID 20938992)
- [1,2-Dimethylhydrazine co-treated with Folic Acid] results in increased expression of NGRN mRNA (PMID 22206623)
- [1,2-Dimethylhydrazine co-treated with Folic Acid] results in decreased expression of NHEJ1 mRNA (PMID 22206623)
- [Methionine deficiency co-treated with Choline deficiency co-treated with Folic Acid deficiency] results in increased methylation of NHEJ1 gene (PMID 20938992)
- [1,2-Dimethylhydrazine co-treated with Folic Acid] results in decreased expression of NHERF1 mRNA (PMID 22206623)
- Folic Acid inhibits the reaction [1,2-Dimethylhydrazine results in increased expression of NHP2 mRNA] (PMID 22206623)
- [Methionine deficiency co-treated with Choline deficiency co-treated with Folic Acid deficiency] results in decreased methylation of NHS gene (PMID 20938992)
- [Methionine deficiency co-treated with Choline deficiency co-treated with Folic Acid deficiency] results in increased methylation of NHSL1 gene (PMID 20938992)
- [1,2-Dimethylhydrazine co-treated with Folic Acid] results in increased expression of NIBAN1 mRNA (PMID 22206623)
- [Methionine deficiency co-treated with Choline deficiency co-treated with Folic Acid deficiency] results in increased expression of NIBAN1 mRNA (PMID 20938992)
- [Methionine deficiency co-treated with Choline deficiency co-treated with Folic Acid deficiency] results in increased expression of NID1 mRNA (PMID 20938992)
- [Methionine deficiency co-treated with Choline deficiency co-treated with Folic Acid deficiency] results in increased methylation of NID2 gene (PMID 20938992)
- [1,2-Dimethylhydrazine co-treated with Folic Acid] results in decreased expression of NIFK mRNA (PMID 22206623)
- [1,2-Dimethylhydrazine co-treated with Folic Acid] results in increased expression of NIP7 mRNA (PMID 22206623)
- [Methionine deficiency co-treated with Choline deficiency co-treated with Folic Acid deficiency] results in increased methylation of NIP7 gene (PMID 20938992)
- [1,2-Dimethylhydrazine co-treated with Folic Acid] results in decreased expression of NIPA1 mRNA (PMID 22206623)
- [Methionine deficiency co-treated with Choline deficiency co-treated with Folic Acid deficiency] results in increased expression of NIPA1 mRNA (PMID 20938992)
- [1,2-Dimethylhydrazine co-treated with Folic Acid] results in decreased expression of NIPAL3 mRNA (PMID 22206623)
- [Methionine deficiency co-treated with Choline deficiency co-treated with Folic Acid deficiency] results in decreased methylation of NIPBL gene (PMID 20938992)
- [1,2-Dimethylhydrazine co-treated with Folic Acid] results in decreased expression of NIPSNAP2 mRNA (PMID 22206623)
- [1,2-Dimethylhydrazine co-treated with Folic Acid] results in decreased expression of NIPSNAP3B mRNA (PMID 22206623)
- [1,2-Dimethylhydrazine co-treated with Folic Acid] results in decreased expression of NIT1 mRNA (PMID 22206623)
- [1,2-Dimethylhydrazine co-treated with Folic Acid] results in decreased expression of NIT2 mRNA (PMID 22206623)
- Folic Acid inhibits the reaction [1,2-Dimethylhydrazine results in decreased expression of NKAIN4 mRNA] (PMID 22206623)
- [Methionine deficiency co-treated with Choline deficiency co-treated with Folic Acid deficiency] results in decreased methylation of NKAIN4 gene (PMID 20938992)
- Folic Acid inhibits the reaction [1,2-Dimethylhydrazine results in increased expression of NKD1 mRNA] (PMID 22206623)
- Folic Acid inhibits the reaction [1,2-Dimethylhydrazine results in decreased expression of NKG7 mRNA] (PMID 22206623)
- [Doxorubicin co-treated with Folic Acid] results in increased expression of NKRF mRNA (PMID 28608983)
- Folic Acid inhibits the reaction [1,2-Dimethylhydrazine results in increased expression of NKTR mRNA] (PMID 22206623)
- [Methionine deficiency co-treated with Choline deficiency co-treated with Folic Acid deficiency] results in increased methylation of NKX2-1 gene (PMID 20938992)
- Folic Acid inhibits the reaction [1,2-Dimethylhydrazine results in decreased expression of NKX2-2 mRNA] (PMID 22206623)
- [Methionine deficiency co-treated with Choline deficiency co-treated with Folic Acid deficiency] results in decreased methylation of NKX2-9 gene (PMID 20938992)
- [Methionine deficiency co-treated with Choline deficiency co-treated with Folic Acid deficiency] results in increased methylation of NKX6-1 gene (PMID 20938992)
- [Methionine deficiency co-treated with Choline deficiency co-treated with Folic Acid deficiency] results in decreased methylation of NKX6-2 gene (PMID 20938992)
- Folic Acid inhibits the reaction [1,2-Dimethylhydrazine results in increased expression of NLE1 mRNA] (PMID 22206623)
- [Methionine co-treated with Choline co-treated with Folic Acid co-treated with Betaine co-treated with Vitamin B 12 co-treated with Zinc] results in decreased expression of NLRP12 mRNA (PMID 33549593)
- [1,2-Dimethylhydrazine co-treated with Folic Acid] results in decreased expression of NLRP6 mRNA (PMID 22206623)
- [Methionine deficiency co-treated with Choline deficiency co-treated with Folic Acid deficiency] results in increased methylation of NLRP6 gene (PMID 20938992)
- [Methionine deficiency co-treated with Choline deficiency co-treated with Folic Acid deficiency] results in increased methylation of NLRX1 gene (PMID 20938992)
- [Methionine deficiency co-treated with Choline deficiency co-treated with Folic Acid deficiency] results in decreased methylation of and results in increased expression of NMB (PMID 20938992)
- [Methionine deficiency co-treated with Choline deficiency co-treated with Folic Acid deficiency] results in decreased methylation of NMB gene (PMID 20938992)
- [Methionine deficiency co-treated with Choline deficiency co-treated with Folic Acid deficiency] results in increased expression of NMB mRNA (PMID 20938992)
- Folic Acid inhibits the reaction [1,2-Dimethylhydrazine results in increased expression of NME1 mRNA] (PMID 22206623)
- [1,2-Dimethylhydrazine co-treated with Folic Acid] results in decreased expression of NME2 mRNA (PMID 22206623)
- [Methionine deficiency co-treated with Choline deficiency co-treated with Folic Acid deficiency] results in decreased methylation of NME2 gene (PMID 20938992)
- [1,2-Dimethylhydrazine co-treated with Folic Acid] results in decreased expression of NME3 mRNA (PMID 22206623)
- [Methionine deficiency co-treated with Choline deficiency co-treated with Folic Acid deficiency] results in increased expression of NME5 mRNA (PMID 20938992)
- [Methionine deficiency co-treated with Choline deficiency co-treated with Folic Acid deficiency] results in increased methylation of NMNAT2 gene (PMID 20938992)
- [1,2-Dimethylhydrazine co-treated with Folic Acid] results in decreased expression of NMRAL1 mRNA (PMID 22206623)
- Folic Acid inhibits the reaction [1,2-Dimethylhydrazine results in increased expression of NMT1 mRNA] (PMID 22206623)
- [Methionine deficiency co-treated with Choline deficiency co-treated with Folic Acid deficiency] results in decreased expression of NMT2 mRNA (PMID 20938992)
- [1,2-Dimethylhydrazine co-treated with Folic Acid] results in increased expression of NMU mRNA (PMID 22206623)
- [Folic Acid co-treated with sodium arsenite] results in increased methylation of NNAT mRNA (PMID 22959928)
- [1,2-Dimethylhydrazine co-treated with Folic Acid] results in decreased expression of NNT mRNA (PMID 22206623)
- [Methionine deficiency co-treated with Choline deficiency co-treated with Folic Acid deficiency] results in increased methylation of NOB1 gene (PMID 20938992)
- [1,2-Dimethylhydrazine co-treated with Folic Acid] results in decreased expression of NOC3L mRNA (PMID 22206623)
- Folic Acid inhibits the reaction [1,2-Dimethylhydrazine results in increased expression of NOC4L mRNA] (PMID 22206623)
- [Methionine deficiency co-treated with Choline deficiency co-treated with Folic Acid deficiency] results in decreased expression of NOCT mRNA (PMID 20938992)
- [Methionine deficiency co-treated with Choline deficiency co-treated with Folic Acid deficiency] results in increased methylation of NODAL gene (PMID 20938992)
- [Methionine deficiency co-treated with Choline deficiency co-treated with Folic Acid deficiency] results in increased methylation of NOG gene (PMID 20938992)
- [1,2-Dimethylhydrazine co-treated with Folic Acid] results in decreased expression of NOL12 mRNA (PMID 22206623)
- [1,2-Dimethylhydrazine co-treated with Folic Acid] results in increased expression of NOL3 mRNA (PMID 22206623)
- [Methionine deficiency co-treated with Choline deficiency co-treated with Folic Acid deficiency] results in increased expression of NOL3 mRNA (PMID 20938992)
- [1,2-Dimethylhydrazine co-treated with Folic Acid] results in decreased expression of NOL4L mRNA (PMID 22206623)
- [1,2-Dimethylhydrazine co-treated with Folic Acid] results in decreased expression of NOMO1 mRNA (PMID 22206623)
- [1,2-Dimethylhydrazine co-treated with Folic Acid] results in decreased expression of NONO mRNA (PMID 22206623)
- [1,2-Dimethylhydrazine co-treated with Folic Acid] results in decreased expression of NOP10 mRNA (PMID 22206623)
- Folic Acid inhibits the reaction [1,2-Dimethylhydrazine results in increased expression of NOP16 mRNA] (PMID 22206623)
- [1,2-Dimethylhydrazine co-treated with Folic Acid] results in decreased expression of NOP2 mRNA (PMID 22206623)
- [1,2-Dimethylhydrazine co-treated with Folic Acid] results in decreased expression of NOP58 mRNA (PMID 22206623)
- Folic Acid inhibits the reaction [lipopolysaccharide, E coli O55-B5 results in increased expression of NOS2 mRNA] (PMID 27738387)
- Folic Acid inhibits the reaction [lipopolysaccharide, E coli O55-B5 results in increased expression of NOS2 protein] (PMID 27738387)
- Folic Acid inhibits the reaction [Lipopolysaccharides results in increased expression of NOS2 mRNA] (PMID 21528358)
- Folic Acid inhibits the reaction [Lipopolysaccharides results in increased expression of NOS2 protein] (PMID 21528358)
- Folic Acid inhibits the reaction [sodium arsenite results in increased expression of NOS2 protein] (PMID 39720976)
- Nicorandil inhibits the reaction [Folic Acid results in increased expression of NOS2 protein] (PMID 33404076)
- Folic Acid inhibits the reaction [Doxorubicin results in decreased phosphorylation of and results in increased glutathionylation of NOS3 protein] (PMID 28608983)
- Nicorandil inhibits the reaction [Folic Acid results in decreased expression of NOS3 protein] (PMID 33404076)
- Folic Acid inhibits the reaction [1,2-Dimethylhydrazine results in increased expression of NOTCH3 mRNA] (PMID 22206623)
- [Methionine deficiency co-treated with Choline deficiency co-treated with Folic Acid deficiency] results in increased methylation of NOVA2 gene (PMID 20938992)
- [Choline deficiency co-treated with Folic Acid deficiency co-treated with Methionine deficiency] results in decreased expression of NOX4 mRNA (PMID 29127188)
- Folic Acid inhibits the reaction [1,2-Dimethylhydrazine results in increased expression of NOXA1 mRNA] (PMID 22206623)
- [Methionine deficiency co-treated with Choline deficiency co-treated with Folic Acid deficiency] results in increased expression of NOXA1 mRNA (PMID 20938992)
- [1,2-Dimethylhydrazine co-treated with Folic Acid] results in decreased expression of NOXO1 mRNA (PMID 22206623)
- [Methionine deficiency co-treated with Choline deficiency co-treated with Folic Acid deficiency] results in decreased methylation of NPAS1 gene (PMID 20938992)
- [Methionine deficiency co-treated with Choline deficiency co-treated with Folic Acid deficiency] results in increased methylation of NPAS3 gene (PMID 20938992)
- [1,2-Dimethylhydrazine co-treated with Folic Acid] results in increased expression of NPB mRNA (PMID 22206623)
- Folic Acid inhibits the reaction [1,2-Dimethylhydrazine results in increased expression of NPC2 mRNA] (PMID 22206623)
- [Methionine deficiency co-treated with Choline deficiency co-treated with Folic Acid deficiency] results in decreased methylation of NPCD gene (PMID 20938992)
- [1,2-Dimethylhydrazine co-treated with Folic Acid] results in decreased expression of NPDC1 mRNA (PMID 22206623)
- [Methionine deficiency co-treated with Choline deficiency co-treated with Folic Acid deficiency] results in increased expression of NPDC1 mRNA (PMID 20938992)
- Folic Acid inhibits the reaction [1,2-Dimethylhydrazine results in increased expression of NPEPL1 mRNA] (PMID 22206623)
- [Methionine deficiency co-treated with Choline deficiency co-treated with Folic Acid deficiency] results in increased expression of NPHP1 mRNA (PMID 20938992)
- [Methionine deficiency co-treated with Choline deficiency co-treated with Folic Acid deficiency] results in increased methylation of NPHP1 gene (PMID 20938992)
- [Methionine deficiency co-treated with Choline deficiency co-treated with Folic Acid deficiency] results in increased methylation of NPHP3 gene (PMID 20938992)
- [Methionine deficiency co-treated with Choline deficiency co-treated with Folic Acid deficiency] results in increased expression of NPHP4 mRNA (PMID 20938992)
- [Folic Acid deficiency results in increased abundance of Homocysteine] which results in decreased expression of NPHS1 mRNA (PMID 20116427)
- [Folic Acid deficiency results in increased abundance of Homocysteine] which results in decreased expression of NPHS2 mRNA (PMID 20116427)
- [1,2-Dimethylhydrazine co-treated with Folic Acid] results in increased expression of NPLOC4 mRNA (PMID 22206623)
- [1,2-Dimethylhydrazine co-treated with Folic Acid] results in decreased expression of NPM1 mRNA (PMID 22206623)
- [Methionine deficiency co-treated with Choline deficiency co-treated with Folic Acid deficiency] results in decreased methylation of NPM3 gene (PMID 20938992)
- Folic Acid inhibits the reaction [Doxorubicin results in increased expression of NPPA mRNA] (PMID 28608983)
- Folic Acid inhibits the reaction [Doxorubicin results in increased expression of NPPB mRNA] (PMID 28608983)
- [Methionine deficiency co-treated with Choline deficiency co-treated with Folic Acid deficiency] results in decreased methylation of NPPC gene (PMID 20938992)
- icariin inhibits the reaction [Folic Acid results in decreased expression of NPR3 protein] (PMID 38272249)
